# MACROD2
Type: protein
Organism: Homo sapiens
Identifier: A1Z1Q3
Protein name: ADP-ribose glycohydrolase MACROD2

Curated causal relations that act on it:
1. ATM (Serine-protein kinase ATM) down-regulates the activity of MACROD2 by phosphorylation.
  Evidence (PMID 28069995; Homo sapiens): We found that MacroD2 is exported from the nucleus upon DNA damage and that this depends on the ATM-induced phosphorylation of the MacroD2 C-terminal IDR. ATM activation leads to phosphorylation of the MacroD2 C-terminal region.